Left side:
- a 1,2-diacyl-sn-glycero-3-phospho-(1D-myo-inositol-3-phosphate) [1-phosphatidyl-1D-myo-inositol 3-phosphate(3−)] (inside): CHEBI:58088; formula C11H15O16P2R2, charge -3; SMILES *C(=O)OC[C@H](COP(=O)([O-])O[C@@H]1[C@H](O)[C@H](OP(=O)([O-])[O-])[C@@H](O)[C@H](O)[C@H]1O)OC(*)=O
Right side:
- a 1,2-diacyl-sn-glycero-3-phospho-(1D-myo-inositol-3-phosphate) [1-phosphatidyl-1D-myo-inositol 3-phosphate(3−)] (outside): CHEBI:58088; formula C11H15O16P2R2, charge -3; SMILES *C(=O)OC[C@H](COP(=O)([O-])O[C@@H]1[C@H](O)[C@H](OP(=O)([O-])[O-])[C@@H](O)[C@H](O)[C@H]1O)OC(*)=O
Reaction SMILES (left to right): *C(=O)OC[C@]([H])(COP(=O)([O-])O[C@@H]1[C@H](O)[C@H](OP(=O)([O-])[O-])[C@@H](O)[C@H](O)[C@H]1O)OC(*)=O>>*C(=O)OC[C@]([H])(COP(=O)([O-])O[C@@H]1[C@H](O)[C@H](OP(=O)([O-])[O-])[C@@H](O)[C@H](O)[C@H]1O)OC(*)=O
Status: approved, transport across a membrane, chemically balanced.

Enzymes curated in Swiss-Prot (33 proteins, 33 organisms):
- Saccharomyces cerevisiae (strain ATCC 204508 / S288c) (Baker's yeast): ATG9, Autophagy-related protein 9 (Q12142; experimental; PMID:33106658)
- Aspergillus clavatus (strain ATCC 1007 / CBS 513.65 / DSM 816 / NCTC 3887 / NRRL 1 / QM 1276 / 107): atg9, Autophagy-related protein 9 (A1CU77; by similarity)
- Aspergillus fischeri (strain ATCC 1020 / DSM 3700 / CBS 544.65 / FGSC A1164 / JCM 1740 / NRRL 181 / WB 181) (Neosartorya fischeri): atg9, Autophagy-related protein 9 (A1DNW0; by similarity)
- Aspergillus fumigatus (strain ATCC MYA-4609 / CBS 101355 / FGSC A1100 / Af293) (Neosartorya fumigata): atg9, Autophagy-related protein 9 (Q4WLT9; by similarity)
- Aspergillus nidulans (strain FGSC A4 / ATCC 38163 / CBS 112.46 / NRRL 194 / M139) (Emericella nidulans): atg9, Autophagy-related protein 9 (Q5B6U6; by similarity)
- Aspergillus niger (strain ATCC MYA-4892 / CBS 513.88 / FGSC A1513): atg9, Autophagy-related protein 9 (A2QLJ9; by similarity)
- Aspergillus oryzae (strain ATCC 42149 / RIB 40) (Yellow koji mold): atg9, Autophagy-related protein 9 (Q2UUT6; by similarity)
- Candida albicans (strain SC5314 / ATCC MYA-2876) (Yeast): ATG9, Autophagy-related protein 9 (Q5ANC9; by similarity)
- Candida glabrata (strain ATCC 2001 / BCRC 20586 / JCM 3761 / NBRC 0622 / NRRL Y-65 / CBS 138) (Yeast) (Nakaseomyces glabratus): ATG9, Autophagy-related protein 9 (Q6FQT7; by similarity)
- Coccidioides immitis (strain RS) (Valley fever fungus): ATG9, Autophagy-related protein 9 (Q1E6Q3; by similarity)
- Cryptococcus deneoformans (strain B-3501A) (Cryptococcus neoformans var. neoformans serotype D): ATG9, Autophagy-related protein 9 (P0CM41; by similarity)
- Cryptococcus deneoformans (strain JEC21 / ATCC MYA-565) (Cryptococcus neoformans var. neoformans serotype D): ATG9, Autophagy-related protein 9 (P0CM40; by similarity)
- Cryptococcus gattii (Filobasidiella gattii) (Cryptococcus bacillisporus): ATG9, Autophagy-related protein 9 (Q6TGJ4; by similarity)
- Debaryomyces hansenii (strain ATCC 36239 / CBS 767 / BCRC 21394 / JCM 1990 / NBRC 0083 / IGC 2968) (Yeast) (Torulaspora hansenii): ATG9, Autophagy-related protein 9 (Q6BW58; by similarity)
- Eremothecium gossypii (strain ATCC 10895 / CBS 109.51 / FGSC 9923 / NRRL Y-1056) (Yeast) (Ashbya gossypii): ATG9, Autophagy-related protein 9 (Q75A48; by similarity)
- Gibberella zeae (strain ATCC MYA-4620 / CBS 123657 / FGSC 9075 / NRRL 31084 / PH-1) (Wheat head blight fungus) (Fusarium graminearum): ATG9, Autophagy-related protein 9 (I1S9X9; by similarity)
- Kluyveromyces lactis (strain ATCC 8585 / CBS 2359 / DSM 70799 / NBRC 1267 / NRRL Y-1140 / WM37) (Yeast) (Candida sphaerica): ATG9, Autophagy-related protein 9 (Q6CT08; by similarity)
- Kluyveromyces marxianus (strain DMKU3-1042 / BCC 29191 / NBRC 104275) (Yeast) (Candida kefyr): ATG9, Autophagy-related protein 9 (W0TIW1; by similarity)
- Komagataella pastoris (Yeast) (Pichia pastoris): ATG9, Autophagy-related protein 9 (Q876N4; by similarity)
- Meyerozyma guilliermondii (strain ATCC 6260 / CBS 566 / DSM 6381 / JCM 1539 / NBRC 10279 / NRRL Y-324) (Yeast) (Candida guilliermondii): ATG9, Autophagy-related protein 9 (A5DEX5; by similarity)
- Mycosarcoma maydis (Corn smut fungus) (Ustilago maydis): ATG9, Autophagy-related protein 9 (Q4P683; by similarity)
- Neurospora crassa (strain ATCC 24698 / 74-OR23-1A / CBS 708.71 / DSM 1257 / FGSC 987): apg-7, Autophagy-related protein 9 (Q7S4D7; by similarity)
- Parastagonospora nodorum (strain SN15 / ATCC MYA-4574 / FGSC 10173) (Glume blotch fungus) (Phaeosphaeria nodorum): ATG9, Autophagy-related protein 9 (Q0UYL2; by similarity)
- Penicillium rubens (strain ATCC 28089 / DSM 1075 / NRRL 1951 / Wisconsin 54-1255) (Penicillium chrysogenum): atg9, Autophagy-related protein 9 (A7KAM0; by similarity)
- Pichia angusta (Yeast) (Hansenula polymorpha): ATG9, Autophagy-related protein 9 (A7KAI7; by similarity)
- Podospora anserina (Pleurage anserina): ATG9, Autophagy-related protein 9 (Q875A7; by similarity)
- Pyricularia oryzae (strain 70-15 / ATCC MYA-4617 / FGSC 8958) (Rice blast fungus) (Magnaporthe oryzae): ATG9, Autophagy-related protein 9 (Q51WZ9; by similarity)
- Saccharomyces cerevisiae (strain YJM789) (Baker's yeast): ATG9, Autophagy-related protein 9 (A6ZXH8; by similarity)
- Scheffersomyces stipitis (strain ATCC 58785 / CBS 6054 / NBRC 10063 / NRRL Y-11545) (Yeast) (Pichia stipitis): ATG9, Autophagy-related protein 9 (A3LZS3; by similarity)
- Schizosaccharomyces pombe (strain 972 / ATCC 24843) (Fission yeast): atg9, Autophagy-related protein 9 (O74312; by similarity)
- Sclerotinia sclerotiorum (strain ATCC 18683 / 1980 / Ss-1) (White mold) (Whetzelinia sclerotiorum): atg9, Autophagy-related protein 9 (A7ERK1; by similarity)
- Vanderwaltozyma polyspora (strain ATCC 22028 / DSM 70294 / BCRC 21397 / CBS 2163 / NBRC 10782 / NRRL Y-8283 / UCD 57-17) (Kluyveromyces polysporus): ATG9, Autophagy-related protein 9 (A7TR50; by similarity)
- Yarrowia lipolytica (strain CLIB 122 / E 150) (Yeast) (Candida lipolytica): ATG9, Autophagy-related protein 9 (Q6C2F5; by similarity)

Literature: PMID:33106658

These participants make up RHEA:67920: a 1,2-diacyl-sn-glycero-3-phospho-(1D-myo-inositol-3-phosphate)(in) = a 1,2-diacyl-sn-glycero-3-phospho-(1D-myo-inositol-3-phosphate)(out)
